Relations of Homo sapiens TUBB4B in Comparative Toxicogenomics Database, through Pathway Commons
This database curates links between chemicals and genes. Its gene-to-gene pairs are inferred by rule, often only because both genes are linked to the same chemical, so the cited papers may not show a direct effect.

TUBB4B has its expression controlled by FGF2 [PMID 37664457].
TUBB4B has its state changed by AQP7 [PMID 11972053, 32406909]; AQP9 [PMID 11972053, 19341753, 32406909]; AS3MT [PMID 28537708, 32406909]; CTSL [PMID 23968587, 32406909]; FLOT1 [PMID 22669515, 25895662]; FLOT2 [PMID 22669515, 25895662]; GSTO1 [PMID 16930657, 32406909]; OGA; PNP [PMID 12928150, 19248796, 32406909]; SLCO1B1 [PMID 16479312, 32406909].
TUBB4B is affected by (-)-demecolcine [PMID 23649840]; 2,3,7,8-tetrachlorodibenzodioxine [PMID 21807756, 34747641]; 2-palmitoylglycerol [PMID 37199045]; Arsenic [PMID 19818359]; Bisphenol B [PMID 34186270]; Cuprizon [PMID 34122009]; Enterolactone [PMID 19167446]; Licochalcone B [PMID 33647349]; Vincristine [PMID 20624997, 23649840]; Vitamin E [PMID 19244175]; aflatoxin B1 [PMID 30157460]; all-trans-retinoic acid [PMID 33167477]; arsenite(3-) [PMID 32406909]; azathioprine [PMID 22623647]; beauvericin [PMID 32407736]; benzo[a]pyrene [PMID 19770486, 20498004, 31255691]; benzo[a]pyrene diol epoxide I [PMID 20382639]; bisphenol A [PMID 20189630, 29275510, 30903817, 34186270, 37567409]; bisphenol F [PMID 34186270]; carbamazepine [PMID 24752500]; chloropicrin [PMID 26352163, 28476498]; cisplatin [PMID 27594783]; clozapine [PMID 34122009]; copper(II) sulfate [PMID 19549813]; coumestrol [PMID 19167446].
TUBB4B is affected by cyclosporin A [PMID 25562108]; diallyl trisulfide [PMID 34995734]; dibenzo[a,l]pyrene [PMID 31255691]; diclofenac [PMID 24752500]; dioxygen [PMID 26516004]; doxorubicin [PMID 29803840]; enniatin [PMID 32407736]; enzyme inhibitor [PMID 23301498]; haloperidol [PMID 34122009]; ivermectin [PMID 32959892]; lead(II) chloride [PMID 24419708]; leflunomide [PMID 28988120]; palbociclib [PMID 22869556]; paracetamol [PMID 22230336, 29067470, 33387578]; perfluorononanoic acid [PMID 32588087]; perfluorooctanoic acid [PMID 36326898]; phenethyl isothiocyanate; resorcinol [PMID 22623647]; rotenone [PMID 29955902]; silicon dioxide [PMID 25351596, 25895662]; sodium arsenite [PMID 28595984, 29361514, 34032870]; sulforaphane [PMID 31838189]; sunitinib [PMID 31533062]; thapsigargin [PMID 22378314]; thimerosal [PMID 27188386].
TUBB4B is affected by tunicamycin [PMID 22378314, 29453283]; urethane [PMID 28818685]; valproic acid [PMID 25979313, 28001369, 29154799]; zoledronic acid [PMID 24714768].
TUBB4B is in a complex with G3BP1.